Congenital dyserythropoietic anemia
KEGG disease H00917
Category: Hematologic disease

Congenital dyserythropoietic anemias (CDAs) are rare hereditary disorders characterized by ineffective erythropoiesis and by distinct morphological abnormalities of erythroblasts in the bone marrow. Non-erythroid hematopoietic cell lineages are morphologically normal. Three types of the disease are known as type I, II and III, and there is also a huge group of congenital forms that cannot be included with any of the three canonical types.

Genes
(CDAN1A) CDAN1 (codanin 1)
(CDAN1B) CDIN1 (CDAN1 interacting nuclease 1)
(CDAN2) SEC23B (SEC23 homolog B, COPII component)
(CDAN3A) KIF23 (kinesin family member 23)
(CDAN3B) RACGAP1 (Rac GTPase activating protein 1)
(CDAN4A/4B) KLF1 (KLF transcription factor 1)

Networks
Cytoskeleton in neurons (nt06541)

Classification
Human diseases in ICD-11 classification > 03 Diseases of the blood or blood-forming organs > Anaemias or other erythrocyte disorders > 3A73  Congenital dyserythropoietic anaemia
Pathway-based classification of diseases > Cellular process > nt06541  Cytoskeleton in neurons

Cross-references
ICD-11: 3A73
MeSH: D000742
OMIM: 224120 615631 224100 105600 619789 613673 620969

References
Iolascon A et al. Congenital dyserythropoietic anemias. Curr Opin Hematol 18:146-51 (2011) doi:10.1097/MOH.0b013e32834521b0
Iolascon A et al. Congenital dyserythropoietic anaemias: new acquisitions. Blood Transfus 9:278-80 (2011) PMID:21251457 [description, comment]
Dgany O et al. Congenital dyserythropoietic anemia type I is caused by mutations in codanin-1. Am J Hum Genet 71:1467-74 (2002) PMID:12434312 [CDAN1A]
Babbs C et al. Homozygous mutations in a predicted endonuclease are a novel cause of congenital dyserythropoietic anemia type I. Haematologica 98:1383-7 (2013) PMID:23716552 [CDAN1B]
Schwarz K et al. Mutations affecting the secretory COPII coat component SEC23B cause congenital dyserythropoietic anemia type II. Nat Genet 41:936-40 (2009) PMID:19561605 [CDAN2]
Liljeholm M et al. Congenital dyserythropoietic anemia type III (CDA III) is caused by a mutation in kinesin family member, KIF23. Blood 121:4791-9 (2013) PMID:23570799 [CDAN3A]
Wontakal SN et al. RACGAP1 variants in a sporadic case of CDA III implicate the dysfunction of centralspindlin as the basis of the disease. Blood 139:1413-1418 (2022) PMID:34818416 [CDAN3B]
Arnaud L et al. A dominant mutation in the gene encoding the erythroid transcription factor KLF1 causes a congenital dyserythropoietic anemia. Am J Hum Genet 87:721-7 (2010) PMID:21055716 [CDAN4A]
Viprakasit V et al. Mutations in Kruppel-like factor 1 cause transfusion-dependent hemolytic anemia and persistence of embryonic globin gene expression. Blood 123:1586-95 (2014) PMID:24443441 [CDAN4B]
